EC 3.1.3.11: fructose-bisphosphatase (BRENDA) (part 15 of 17)

Protein in Thermotoga maritima: studied in [Myung 2010]
Natural substrates and products in Thermotoga maritima: D-fructose 1,6-bisphosphate + H2O -> D-fructose 6-phosphate + phosphate [Myung 2010]
Metals and ions in Thermotoga maritima: Mg2+ (required) [Myung 2010]
KM in Thermotoga maritima: 0.04 mM for D-fructose 1,6-bisphosphate (pH 7.5, 60°C, purified recombinant enzyme) [Myung 2010]; 0.12 mM for D-fructose 1,6-bisphosphate (pH 7.5, 80°C, purified recombinant enzyme) [Myung 2010]
kcat in Thermotoga maritima: 8.57 s-1 for D-fructose 1,6-bisphosphate (pH 7.5, 60°C, purified recombinant enzyme) [Myung 2010]; 58.7 s-1 for D-fructose 1,6-bisphosphate (pH 7.5, 80°C, purified recombinant enzyme) [Myung 2010]
Specific activity in Thermotoga maritima: 12.13 µmol/min/mg (pH 7.5, 60°C, purified recombinant enzyme) [Myung 2010]
Subunits in Thermotoga maritima: x * 28000, SDS-PAGE [Myung 2010]
Molecular weight in Thermotoga maritima: 28000 Da (x * 28000, SDS-PAGE) [Myung 2010]
pH optimum in Thermotoga maritima: 7.5 (assay at) [Myung 2010]
Temperature optimum in Thermotoga maritima: 80 °C [Myung 2010]
Thermal stability in Thermotoga maritima: 60 °C (purified recombinant enzyme, half-life is 1330 h) [Myung 2010]; 80 °C (purified recombinant enzyme, half-life is 55.6 h) [Myung 2010]
Cloning in Thermotoga maritima: expression as cellulose-binding module-intein-fusion protein in Escherichia coli strain BL21 Star (DE3) [Myung 2010]
Purification in Thermotoga maritima: recombinant cellulose-binding module-intein-fusion enzyme 5.62fold from Escherichia coli strain BL21 Star (DE3) by affinity chromatography on regenerated amorphous cellulose followed by intein self-cleavage [Myung 2010]
Names used in Thermotoga maritima: FBPase [Myung 2010]; fructose-1,6-bisphosphatase [Myung 2010]

Protein in Chlamydomonas reinhardtii: CHLRE_12g510650v5 (A8IKQ0) [Dejtisakdi 2016]
Natural substrates and products in Chlamydomonas reinhardtii: D-fructose 1,6-bisphosphate + H2O -> D-fructose 6-phosphate + phosphate [Dejtisakdi 2016]
Metals and ions in Chlamydomonas reinhardtii: Mg2+ (required) [Dejtisakdi 2016]
Function in Chlamydomonas reinhardtii: metabolism (Calvin cycle enzyme) [Dejtisakdi 2016]; metabolism (the enzyme fructose 1,6-bisphosphatase takes part in the Calvin cycle, but unlike the situation in higher plants, FBPase probably does not catalyze a rate-limiting step in the Chlamydomonas reinhardtii Calvin cycle, since under photoautotrophic growth conditions and/or with elevated CO2 levels, an elevation in FBPase activity has a negative effect overall on growth rate and biomass production) [Dejtisakdi 2016]; physiological function (overexpression of fructose 1,6-bisphosphatase has a detrimental effect on growth) [Dejtisakdi 2016]
Localisation in Chlamydomonas reinhardtii: chloroplast [Dejtisakdi 2016]
Subunits in Chlamydomonas reinhardtii: x * 45000, recombinant FLAG-tagged enzyme CpFBP1, SDS-PAGE [Dejtisakdi 2016]
pH optimum in Chlamydomonas reinhardtii: 8.2 (assay at) [Dejtisakdi 2016]
Temperature optimum in Chlamydomonas reinhardtii: 25 °C (assay at) [Dejtisakdi 2016]
Cloning in Chlamydomonas reinhardtii: gene FBP1, recombinant expression of the FLAG-tagged plastidic enzyme from chloroplast expression vector pWD2-CpFBP1, that includes the Chlamydomonas reinhardtii FBP1 coding region synthesized with Chlamydomonas reinhardtii chloroplast codon-bias, flanked with psbD and psbA 5' and 3' regulatory sequences, respectively, in Chlamydomonas reinhardtii strain CC125 cells. Integration of insert from expression vector pWD2-CpFBP1 into the Chlamydomonas reinhardtii chloroplast genome. Under photoautotrophic growth conditions and/or with elevated CO2 levels, this 40% elevation in FBPase activity has a negative effect overall on growth rate and biomass production [Dejtisakdi 2016]
Names used in Chlamydomonas reinhardtii: CpFBP1 [Dejtisakdi 2016]; CrFBPase [Dejtisakdi 2016]; cyanobacterial fructose-1,6-bisphosphatase [Dejtisakdi 2016]; cyanoFBPase-II [Dejtisakdi 2016]; FBP1 (gene name, nuclear gene that encodes CrFBPase) [Dejtisakdi 2016]; fructose 1,6-bisphosphatase [Dejtisakdi 2016]

Protein in Cyberlindnera jadinii: studied in [Pontremoli 1975a]
Substrates and products in Cyberlindnera jadinii: D-fructose 1,6-diphosphate + H2O -> D-fructose 6-phosphate + phosphate [Pontremoli 1975a]; sedoheptulose 1,7-bisphosphate + H2O -> sedoheptulose 7-phosphate + phosphate (no activity) [Pontremoli 1975a]
Metals and ions in Cyberlindnera jadinii: Mg2+ (divalent cation required. Mn2+ or Mg2+) [Pontremoli 1975a]; Mn2+ (divalent cation required. Mn2+ or Mg2+) [Pontremoli 1975a]; Mn2+ (less active in activation than Mg2+) [Pontremoli 1975a]
Activators (+) in Cyberlindnera jadinii: CoA (activates) [Pontremoli 1975a]; cystamine (activates) [Pontremoli 1975a]
Inhibitors (-) in Cyberlindnera jadinii: AMP [Pontremoli 1975a]; fructose 1,6-diphosphate (above 0.1 mM) [Pontremoli 1975a]
KM in Cyberlindnera jadinii: 0.008 mM for fructose 1,6-diphosphate [Pontremoli 1975a]
Specific activity in Cyberlindnera jadinii: 73 µmol/min/mg [Pontremoli 1975a]
Subunits in Cyberlindnera jadinii: tetramer (4 * 35000, SDS-PAGE) [Pontremoli 1975a]
Molecular weight in Cyberlindnera jadinii: 35000 Da (4 * 35000, SDS-PAGE) [Pontremoli 1975a]; 130000 Da (sucrose density gradient centrifugation) [Pontremoli 1975a]
pH optimum in Cyberlindnera jadinii: 8.6-8.8 [Pontremoli 1975a]

Protein in Mytilus galloprovincialis: studied in [Barcia 1991]
Substrates and products in Mytilus galloprovincialis: D-fructose 1,6-diphosphate + H2O -> D-fructose 6-phosphate + phosphate [Barcia 1991]
Metals and ions in Mytilus galloprovincialis: Mg2+ (Km: 2.56 mM) [Barcia 1991]; Mg2+ (divalent cation required. Mn2+, Mg2+ or Zn2+) [Barcia 1991]; Mn2+ (divalent cation required. Mn2+, Mg2+ or Zn2+) [Barcia 1991]; Mn2+ (Km: 0.23 mM) [Barcia 1991]; Zn2+ (divalent cation required. Mn2+, Mg2+ or Zn2+) [Barcia 1991]; Zn2+ (Km: 0.35 mM) [Barcia 1991]
Inhibitors (-) in Mytilus galloprovincialis: Mg2+ (inhibition at nonphysiological high concentrations) [Barcia 1991]; Na+ (mixed type) [Barcia 1991]; NH4+ [Barcia 1991]
Specific activity in Mytilus galloprovincialis: 4.899 µmol/min/mg [Barcia 1991]
Source tissue in Mytilus galloprovincialis: mantle [Barcia 1991]
Subunits in Mytilus galloprovincialis: tetramer (4 * 36000, SDS-PAGE) [Barcia 1991]
Molecular weight in Mytilus galloprovincialis: 36000 Da (4 * 36000, SDS-PAGE) [Barcia 1991]; 105000 Da (gel filtration) [Barcia 1991]

Protein in Pyrobaculum neutrophilum: fbp (B1YAL1) (i.e. Thermoproteus neutrophilus) [Du 2011]
Natural substrates and products in Pyrobaculum neutrophilum: D-fructose 1,6-bisphosphate + H2O -> D-fructose 6-phosphate + phosphate (the bifunctional, thermostable enzyme (EC 4.1.2.13/EC 3.1.3.11) catalyses two subsequent steps in gluconeogenesis in most archaea and in deeply branching bacterial lineages) [Du 2011]
Substrates and products in Pyrobaculum neutrophilum: D-fructose 1,6-bisphosphate + H2O -> D-fructose 6-phosphate + phosphate (the bifunctional, thermostable enzyme (EC 4.1.2.13/EC 3.1.3.11) catalyses two subsequent steps in gluconeogenesis. It catalyses a multi-step reaction by remodelling its active site according to the respective catalytic requirements) [Du 2011]
Variants in Pyrobaculum neutrophilum: D233N (mutant protein is impaired in both aldolase and phosphatase activity) [Du 2011]; E357Q (mutation abolishes phosphatase activity, no effect on aldolase activity) [Du 2011]; K232R (mutation abolishes aldolase activity, phosphatase activity is enhanced) [Du 2011]; Y229F (mutation abolishes aldolase activity, phosphatase activity is slightly reduced) [Du 2011]; Y358F (mutation abolishes phosphatase activity, no effect on aldolase activity) [Du 2011]
Crystal structure in Pyrobaculum neutrophilum: crystals are grown at 20°C by the hanging-drop vapour-diffusion method. Three-dimensional structures of the enzyme in a ligand-free state as well as in complex with the substrates glycerone phosphate and D-glyceraldehyde 3-phosphate and the product D-fructose 1,6-bisphosphate to resolutions up to 1.3?A [Du 2011]
Cloning in Pyrobaculum neutrophilum: C-terminally His6-tagged enzyme is heterologously produced in Escherichia coli [Du 2011]
Names used in Pyrobaculum neutrophilum: FBP aldolase/phosphatase (EC 4.1.2.13/EC 3.1.3.11. A bifunctional, thermostable enzyme that catalyses two subsequent steps in gluconeogenesis in most archaea and in deeply branching bacterial lineages) [Du 2011]; fructose-1,6-bisphosphate (FBP) aldolase/phosphatase (EC 4.1.2.13/EC 3.1.3.11. A bifunctional, thermostable enzyme that catalyses two subsequent steps in gluconeogenesis in most archaea and in deeply branching bacterial lineages) [Du 2011]; fructose-1,6-bisphosphate aldolase/phosphatase (EC 4.1.2.13/EC 3.1.3.11. A bifunctional, thermostable enzyme that catalyses two subsequent steps in gluconeogenesis in most archaea and in deeply branching bacterial lineages) [Du 2011]; Tneu_0133 (locus name) [Du 2011]; TnFBPAP [Du 2011]

Protein in Ogataea angusta: studied in [Attwood 1982]
Substrates and products in Ogataea angusta: D-fructose 1,6-diphosphate + H2O -> D-fructose 6-phosphate + phosphate [Attwood 1982]
Metals and ions in Ogataea angusta: Mg2+ (required, enzyme from methanol-grown cells) [Attwood 1982]; Mn2+ (can substitute for Mg2+ with 50% efficiency, enzyme from methanol-grown cells) [Attwood 1982]
Activators (+) in Ogataea angusta: EDTA (stimulates) [Attwood 1982]
Inhibitors (-) in Ogataea angusta: AMP [Attwood 1982]
KM in Ogataea angusta: 0.022 mM for fructose 1,6-diphosphate (enzyme from ethanol-grown cells) [Attwood 1982]; 0.029 mM for fructose 1,6-diphosphate (enzyme from methanol-grown cells) [Attwood 1982]
Source tissue in Ogataea angusta: the enzyme purified from ethanol-grown cells resembles that from methanol-grown cells in all properties investigated [Attwood 1982]
pH optimum in Ogataea angusta: 8.5 (enzyme from methanol-grown cells) [Attwood 1982]
Thermal stability in Ogataea angusta: 30 °C (half-life: 1 h, enzyme from methanol-grown cells) [Attwood 1982]; 37 °C (half-life: 5 min, enzyme from methanol-grown cells) [Attwood 1982]
Storage in Ogataea angusta: -20°C, half-life: 1 week, enzyme from methanol-grown cells [Attwood 1982]
Purification in Ogataea angusta: partial [Attwood 1982]

Protein in Ovis aries: studied in [Benkovic 1981, Fisher 1983, Koekemoer 1994]
Substrates and products in Ovis aries: D-fructose 1,6-diphosphate + H2O -> D-fructose 6-phosphate + phosphate [Benkovic 1981, Fisher 1983, Koekemoer 1994]
Metals and ions in Ovis aries: Mg2+ (optimal concentration: 6 mM) [Koekemoer 1994]; Mg2+ (divalent cation required. Mn2+ or Mg2+) [Koekemoer 1994]; Mn2+ (maximal activation at 1.2 mM) [Koekemoer 1994]
Inhibitors (-) in Ovis aries: AMP [Koekemoer 1994]
Specific activity in Ovis aries: 0.1158 µmol/min/mg [Koekemoer 1994]
Source tissue in Ovis aries: kidney [Benkovic 1981, Fisher 1983]; adipose tissue [Koekemoer 1994]
Subunits in Ovis aries: tetramer (4 * 36571, calculation from nucleotide sequence) [Fisher 1983]
Molecular weight in Ovis aries: 142500 Da [Benkovic 1981]; 36571 Da (4 * 36571, calculation from nucleotide sequence) [Fisher 1983]; 146300 Da (calculation from nucleotide sequence) [Fisher 1983]
pH optimum in Ovis aries: 7.5 [Koekemoer 1994]

Protein in Oryza coarctata: studied in [Ghosh 2001]
Substrates and products in Oryza coarctata: D-fructose 1,6-bisphosphate + H2O -> D-fructose 6-phosphate + phosphate [Ghosh 2001]
Inhibitors (-) in Oryza coarctata: AMP (non-competitive inhibition of cytosolic enzyme, the chloroplastic enzyme is AMP-insensitive) [Ghosh 2001]; not: NaCl, KCl, NH4Cl [Ghosh 2001]
KM in Oryza coarctata: 0.076 mM for D-fructose 1,6-bisphosphate (pH 7.5, 37°C, chloroplastic enzyme) [Ghosh 2001]
Specific activity in Oryza coarctata: 1.21 µmol/min/mg (cytoplasmic enzyme) [Ghosh 2001]; 3.67 µmol/min/mg (chloroplastic enzyme) [Ghosh 2001]
Localisation in Oryza coarctata: chloroplast [Ghosh 2001]; cytosol [Ghosh 2001]
Source tissue in Oryza coarctata: leaf [Ghosh 2001]
Subunits in Oryza coarctata: tetramer (4 * 43000, SDS-PAGE) [Ghosh 2001]
Molecular weight in Oryza coarctata: 43000 Da (4 * 43000, SDS-PAGE) [Ghosh 2001]; 170000 Da (chloroplastic enzyme) [Ghosh 2001]
pH optimum in Oryza coarctata: 7-7.5 [Ghosh 2001]

Protein in Ricinus communis: studied in [Kruger 1984]
Substrates and products in Ricinus communis: D-fructose 1,6-diphosphate + H2O -> D-fructose 6-phosphate + phosphate [Kruger 1984]
Inhibitors (-) in Ricinus communis: ADP [Kruger 1984]; AMP (mixed linear inhibitor) [Kruger 1984]; ATP [Kruger 1984]; fructose 2,6-diphosphate [Kruger 1984]; phosphate (very weak) [Kruger 1984]; phosphoenolpyruvate [Kruger 1984]; UDP [Kruger 1984]
Specific activity in Ricinus communis: 2.26 µmol/min/mg [Kruger 1984]
Localisation in Ricinus communis: cytoplasm [Kruger 1984]
Source tissue in Ricinus communis: seedling (endosperm) [Kruger 1984]
pH optimum in Ricinus communis: 7.5 [Kruger 1984]

Protein in Thermus thermophilus: fbp (Q5SJM8) (ATCC 27634) [Soulimane 2010]
Natural substrates and products in Thermus thermophilus: D-fructose 1,6-bisphosphate + H2O -> D-fructose 6-phosphate + phosphate [Soulimane 2010]
Subunits in Thermus thermophilus: dimer (2 * 40324, mass spectrometry, 2 * 40361, sequence calculation) [Soulimane 2010]; in solution, the enzyme appears to be a homodimer which ensembles into an octamer in the tetragonal crystals [Soulimane 2010]
Molecular weight in Thermus thermophilus: 40324 Da (2 * 40324, mass spectrometry, 2 * 40361, sequence calculation) [Soulimane 2010]; 40361 Da (2 * 40324, mass spectrometry, 2 * 40361, sequence calculation) [Soulimane 2010]; 80000 Da (gel filtration) [Soulimane 2010]
Crystal structure in Thermus thermophilus: purified recombinant His-tagged enzyme, sitting drop vapour diffusion method, 20°C, X-ray diffraction structure determination and analysis of twinned crystals at 1.2 A resolution, and of untwinned crystals at 1.8 A resolution [Soulimane 2010]
Cloning in Thermus thermophilus: recombinant expression of His-tagged enzyme in Escherichia coli strain BL21(DE3) pLysS [Soulimane 2010]
Purification in Thermus thermophilus: recombinant His-tagged enzyme from Escherichia coli strain BL21(DE3) pLysS by heat treatment, nickel affinity chromatography, and gel filtration [Soulimane 2010]
Names used in Thermus thermophilus: archaeal-like fructose-1,6-bisphosphatase [Soulimane 2010]; FBPase [Soulimane 2010]; fructose-1,6-bisphosphatase [Soulimane 2010]

Protein in Synechococcus sp. PCC 7002: SYNPCC7002_A1301 (B1XLK5) (SYNPCC7002_A1301 (B1XLK5): i.e. Synechocystis sp. PCC 7002) [De Porcellinis 2018]
Natural substrates and products in Synechococcus sp. PCC 7002: D-fructose 1,6-bisphosphate + H2O -> D-fructose 6-phosphate + phosphate [De Porcellinis 2018]
Function in Synechococcus sp. PCC 7002: malfunction (overexpression of bifunctional fructose-1,6-bisphosphatase/sedoheptulose-1,7-bisphosphatase (BiBPase) alters the carbon partitioning to extracellular carbohydrate. It induces carbohydrate partitioning which is significantly different from that in the wild-type and more towards extracellular carbohydrate and less towards glycogen. The activities of aldolase and ribulose-1,5-bisphosphate carboxylase/oxygenase (RuBisCO) are enhanced by overexpression of BiBPase compared to wild-type, while glucose 6-phosphate dehydrogenase activity is decreased. Overexpression of BiBPase leads to enhanced cell size and photosynthetic O2 evolution. Overexpression of BiBPase in Synechococcus sp. PCC 7002 confers faster growth under elevated [CO2] and light conditions, but not under conditions where the amount of either light or CO2 is limiting) [De Porcellinis 2018]; metabolism (overexpression of bifunctional fructose-1,6-bisphosphatase/sedoheptulose-1,7-bisphosphatase leads to enhanced photosynthesis and global reprogramming of carbon metabolism) [De Porcellinis 2018]
Variants in Synechococcus sp. PCC 7002: overexpression of bifunctional fructose-1,6-bisphosphatase/sedoheptulose-1,7-bisphosphatase (BiBPase) alters the carbon partitioning to extracellular carbohydrate. It induces carbohydrate partitioning which is significantly different from that in the wild-type and more towards extracellular carbohydrate and less towards glycogen. The activities of aldolase and ribulose-1,5-bisphosphate carboxylase/oxygenase (RuBisCO) are enhanced by overexpression of BiBPase compared to wild-type, while glucose 6-phosphate dehydrogenase activity is decreased. Overexpression of BiBPase leads to enhanced cell size and photosynthetic O2 evolution. Overexpression of BiBPase in Synechococcus sp. PCC 7002 confers faster growth under elevated [CO2] and light conditions, but not under conditions where the amount of either light or CO2 is limiting [De Porcellinis 2018]
pH optimum in Synechococcus sp. PCC 7002: 8 (assay at) [De Porcellinis 2018]
Temperature optimum in Synechococcus sp. PCC 7002: 30 °C (assay at) [De Porcellinis 2018]
Cloning in Synechococcus sp. PCC 7002: gene SYNPCC7002_A1301, recombinant overexpression in Synechocystis sp. PCC 7002 cells [De Porcellinis 2018]
Names used in Synechococcus sp. PCC 7002: BiBPase [De Porcellinis 2018]; bifunctional fructose-1,6-bisphosphatase/sedoheptulose-1,7-bisphosphatase [De Porcellinis 2018]; fructose-1,6-bisphosphatase/sedoheptulose-1,7-bisphosphatase [De Porcellinis 2018]; cf. Ec 3.1.3.37 [De Porcellinis 2018]; SYNPCC7002_A1301 [De Porcellinis 2018]

Protein in Sus scrofa domesticus: studied in [Rakus 2000]
Natural substrates and products in Sus scrofa domesticus: D-fructose 1,6-bisphosphate + H2O -> D-fructose 6-phosphate + phosphate (enzyme is usually regarded as a regulatory enzyme of gluconeogenesis) [Rakus 2000]
Substrates and products in Sus scrofa domesticus: D-fructose 1,6-bisphosphate + H2O -> D-fructose 6-phosphate + phosphate [Rakus 2000]
Metals and ions in Sus scrofa domesticus: Mg2+ (required) [Rakus 2000]
Inhibitors (-) in Sus scrofa domesticus: AMP [Rakus 2000]; D-fructose-2,6-bisphosphate [Rakus 2000]
Ki in Sus scrofa domesticus: 0.00007 mM for D-fructose-2,6-bisphosphate (pH 7.5, lung enzyme in presence of AMP) [Rakus 2000]; 0.00019 mM for D-fructose-2,6-bisphosphate (pH 7.5, lung enzyme) [Rakus 2000]
kcat in Sus scrofa domesticus: 16.1 s-1 for D-fructose 1,6-bisphosphate (pH 7.5, lung) [Rakus 2000]
Specific activity in Sus scrofa domesticus: 17 µmol/min/mg (lung tissue) [Rakus 2000]
Source tissue in Sus scrofa domesticus: liver [Rakus 2000]; lung [Rakus 2000]

Protein in Yarrowia lipolytica: FBP1 (Q7Z8Q0) [Jardon 2008]
Substrates and products in Yarrowia lipolytica: D-fructose 1,6-bisphosphate + H2O -> D-fructose 6-phosphate + phosphate [Jardon 2008]
Inhibitors (-) in Yarrowia lipolytica: AMP [Jardon 2008]; fructose-2,6-bisphosphate (50% inhibition in the presence of 0.2 mM fructose-1,6-bisphosphate) [Jardon 2008]
Ki in Yarrowia lipolytica: 0.08 mM for AMP [Jardon 2008]
KM in Yarrowia lipolytica: 0.03 mM for D-fructose 1,6-bisphosphate [Jardon 2008]
Localisation in Yarrowia lipolytica: cytoplasm [Jardon 2008]; nucleus [Jardon 2008]
Variants in Yarrowia lipolytica: a Yarrowia lipolytica strain with two different disrupted versions of YlFBP1 is constructed. The mutant strain grows much slower than the wild type in gluconeogenic carbon sources but growth is not abolished due to the existance of an alternative phosphatase with a high Km for fructose-1,6-bisphosphate [Jardon 2008]
Cloning in Yarrowia lipolytica: expressed in Yarrowia lipolytica [Jardon 2008]
Names used in Yarrowia lipolytica: fructose-1,6-bisphosphatase [Jardon 2008]; YlFBP1 [Jardon 2008]

Protein in Cenarchaeum symbiosum: studied in [Say 2010]
Natural substrates and products in Cenarchaeum symbiosum: D-fructose 1,6-bisphosphate + H2O -> D-fructose 6-phosphate + phosphate [Say 2010]; bifunctional fructose 1,6-bisphosphate, FBP, aldolase/phosphatase with both FBP aldolase and FBP phosphatase activity [Say 2010]
Activators (+) in Cenarchaeum symbiosum: AMP, ADP or glucose have no effect on enzyme activity [Say 2010]
Inhibitors (-) in Cenarchaeum symbiosum: AMP, ADP or glucose have no effect on enzyme activity [Say 2010]
KM in Cenarchaeum symbiosum: 0.04 mM for D-fructose 1,6-bisphosphate (pH not specified in the publication, 40°C) [Say 2010]
Function in Cenarchaeum symbiosum: evolution (virtually all archaeal groups as well as the deeply branching bacterial lineages contain the bifunctional D-fructose 1,6-bisphosphate aldolase/phosphatase with both FBP aldolase and FBP phosphatase activity. This enzyme is missing inmost other Bacteria and in Eukaryota. Phylogenetic analysis, overview) [Say 2010]; active site structures, overview [Say 2010]; physiological function (the enzyme's bifunctionality ensures that heat-labile triosephosphates are quickly removed and trapped in stabie D-fructose 6-phosphate, rendering gluconeogenesis unidirectional) [Say 2010]
Temperature optimum in Cenarchaeum symbiosum: 40 °C (assay at) [Say 2010]
Thermal stability in Cenarchaeum symbiosum: 70 °C (heat-stable for up to 1 h) [Say 2010]
Names used in Cenarchaeum symbiosum: archaeal FBP aldolase/phosphatase [Say 2010]

Protein in Canis lupus familiaris: studied in [Benkovic 1981]; E2RAN6 [Kanai 2019]
Natural substrates and products in Canis lupus familiaris: D-fructose 1,6-bisphosphate + H2O -> D-fructose 6-phosphate + phosphate [Kanai 2019]
Substrates and products in Canis lupus familiaris: D-fructose 1,6-diphosphate + H2O -> D-fructose 6-phosphate + phosphate [Benkovic 1981]
Specific activity in Canis lupus familiaris: 0.0132 µmol/min/mg (FBP-1 activities of liver, pH and temperature not specified in the publication) [Kanai 2019]; 0.121 µmol/min/mg (FBP-1 activities of kidney, pH and temperature not specified in the publication) [Kanai 2019]
Source tissue in Canis lupus familiaris: kidney (the kidney has higher specific activity of PFK-1 and FBP-1 than the liver) [Kanai 2019]; liver (the kidney has higher specific activity of PFK-1 and FBP-1 than the liver) [Kanai 2019]
Molecular weight in Canis lupus familiaris: 147000 Da [Benkovic 1981]
Names used in Canis lupus familiaris: FBP-1 [Kanai 2019]; fructose bisphosphatase-1 [Kanai 2019]

Protein in Mycolicibacterium smegmatis: impA (A0QX86) (bifunctional enzyme,also functions as a inositol monphosphatase, EC 3.1.3.25) [Goswami 2018]
Substrates and products in Mycolicibacterium smegmatis: D-fructose 1,6-diphosphate + H2O -> D-fructose 6-phosphate + phosphate [Goswami 2018]
KM in Mycolicibacterium smegmatis: 0.0111 mM for D-fructose 1,6-diphosphate (pH 8.0, 23°C) [Goswami 2018]
Variants in Mycolicibacterium smegmatis: D221A (loss of 60-70% of activity for both FBPase and IMPase activities) [Goswami 2018]; G94A/T95A (mutations partially restore the IMPase activity compared to the single mutants) [Goswami 2018]; T95A (about 60% loss of both FBPase and IMPase activities) [Goswami 2018]; T95S (about 35% loss of both FBPase and IMPase activities) [Goswami 2018]; W220A (loss of 60-70% of activity for both FBPase and IMPase activities) [Goswami 2018]; W220A/D221A (mutations reduces both FBPase and IMPase activity drastically) [Goswami 2018]
Names used in Mycolicibacterium smegmatis: ImpA [Goswami 2018]; IMPase A [Goswami 2018]

Protein in Methanocaldococcus jannaschii: suhB (Q57573), MJ0917 (Q58327) (suhB (Q57573): cf. EC 3.1.3.108; MJ0917 (Q58327): cf. EC 2.7.1.23 and EC 3.1.3.108) [Kawai 2008]
Natural substrates and products in Methanocaldococcus jannaschii: D-fructose 1,6-bisphosphate + H2O -> D-fructose 6-phosphate + phosphate [Kawai 2008]
KM in Methanocaldococcus jannaschii: 0.43 mM for D-fructose 1,6-bisphosphate (pH and temperature not specified in the publication) [Kawai 2008]; 0.73 mM for D-fructose 1,6-bisphosphate (pH and temperature not specified in the publication) [Kawai 2008]
kcat in Methanocaldococcus jannaschii: 8.4 s-1 for D-fructose 1,6-bisphosphate (pH and temperature not specified in the publication) [Kawai 2008]; 212 s-1 for D-fructose 1,6-bisphosphate (pH and temperature not specified in the publication) [Kawai 2008]
kcat/KM in Methanocaldococcus jannaschii: 11.6 mM-1 s-1 for D-fructose 1,6-bisphosphate (pH and temperature not specified in the publication) [Kawai 2008]; 56.8 mM-1 s-1 for D-fructose 1,6-bisphosphate (pH and temperature not specified in the publication) [Kawai 2008]
Function in Methanocaldococcus jannaschii: physiological function (the enzyme regulates the intracellular balance of NAD(H) and NADP(H)) [Kawai 2008]
Names used in Methanocaldococcus jannaschii: MJ0109 [Kawai 2008]; MJ0917 [Kawai 2008]

Protein in Heterostelium pallidum: studied in [Rosen 1975]
Substrates and products in Heterostelium pallidum: D-fructose 1,6-diphosphate + H2O -> D-fructose 6-phosphate + phosphate [Rosen 1975]; sedoheptulose 1,7-bisphosphate + H2O -> sedoheptulose 7-phosphate + phosphate [Rosen 1975]
Metals and ions in Heterostelium pallidum: Mg2+ (absolute requirement for divalent metal ion is best satisfied by 1 mM Mg2+) [Rosen 1975]
Activators (+) in Heterostelium pallidum: EDTA (0.1-0.2 mM, doubles activity at pH 9-9.5) [Rosen 1975]
Inhibitors (-) in Heterostelium pallidum: AMP (no significant inhibition) [Rosen 1975]; EDTA (1 mM) [Rosen 1975]
Specific activity in Heterostelium pallidum: 5.5 µmol/min/mg [Rosen 1975]
pH optimum in Heterostelium pallidum: 9-9.5 [Rosen 1975]
Storage in Heterostelium pallidum: -20°C, stable for several weeks [Rosen 1975]

Protein in Archaea: studied in [Say 2010]
Natural substrates and products in Archaea: D-fructose 1,6-bisphosphate + H2O -> D-fructose 6-phosphate + phosphate [Say 2010]; bifunctional fructose 1,6-bisphosphate, FBP, aldolase/phosphatase with both FBP aldolase and FBP phosphatase activity [Say 2010]
Activators (+) in Archaea: AMP, ADP or glucose have no effect on enzyme activity [Say 2010]
Inhibitors (-) in Archaea: AMP, ADP or glucose have no effect on enzyme activity [Say 2010]
Function in Archaea: evolution (virtually all archaeal groups as well as the deeply branching bacterial lineages contain the bifunctional D-fructose 1,6-bisphosphate aldolase/phosphatase with both FBP aldolase and FBP phosphatase activity. This enzyme is missing in most other bacteria and in eukaryota. Phylogenetic analysis, overview) [Say 2010]; active site structures, overview [Say 2010]; physiological function (the enzyme's bifunctionality ensures that heat-labile triosephosphates are quickly removed and trapped in stable D-fructose 6-phosphate, rendering gluconeogenesis unidirectional) [Say 2010]
Thermal stability in Archaea: the archaeal FBP aldolase/phosphatases are highly thermostable [Say 2010]
Names used in Archaea: archaeal FBP aldolase/phosphatase [Say 2010]

Protein in Methanococcus maripaludis: studied in [Yu 1994]
Substrates and products in Methanococcus maripaludis: D-fructose 1,6-bisphosphate + H2O -> D-fructose 6-phosphate + phosphate [Yu 1994]
Metals and ions in Methanococcus maripaludis: Mg2+ (in the methanococcal extracts, activity is dependent on MgCl2 and cysteine) [Yu 1994]
Activators (+) in Methanococcus maripaludis: L-cysteine (in the methanococcal extracts, activity is dependent on MgCl2 and cysteine) [Yu 1994]
Inhibitors (-) in Methanococcus maripaludis: not inhibited by AMP [Yu 1994]
Specific activity in Methanococcus maripaludis: 0.01 µmol/min/mg (pH 7.6, 37°C, activity in undialyzed cell extracts) [Yu 1994]
Function in Methanococcus maripaludis: physiological function (the enzyme is involved in glycogen catabolism) [Yu 1994]
pH optimum in Methanococcus maripaludis: 7-8.5 [Yu 1994]; 7.6 (assay at) [Yu 1994]
Temperature optimum in Methanococcus maripaludis: 37 °C (assay at) [Yu 1994]

References:
[Pontremoli 1975a] Pontremoli, S.; Traniello, S. Fructose-1,6-diphosphatase and sedoheptulose-1,7-diphosphatase from Candida utilis (1975), Methods Enzymol., 42C, 347-353.
[Kruger 1984] Kruger, N.J.; Beevers, H. Effect of fructose 2,6-bisphosphate on the kinetic properties of cytoplasmic fructose 1,6-bisphosphatase from germinating castor bean endosperm (1984), Plant Physiol., 76, 49-54.
[Attwood 1982] Attwood, M.M.; VanDijken, J.P. Characteristics of fructose-1,6-bisphosphatase from the methanol-ultilizing yeast Hansenula polymorpha (1982), J. Gen. Microbiol., 128, 2313-2317.
[Rosen 1975] Rosen, O.M. Purification of fructose-1,6-diphosphate from Polysphondylium pallidum (1975), Methods Enzymol., 42C, 360-363.
[Benkovic 1981] Benkovic, S.J.; deMaine, M.M. Mechanism of action of fructose 1,6-bisphosphatase (1981), Adv. Enzymol. Relat. Areas Mol. Biol., 53, 45-82.
[Fisher 1983] Fisher, W.K.; Thompson, E.P. Amino acid sequence studies on sheep liver fructose-bisphosphatase. II. The complete sequence (1983), Aust. J. Biol. Sci., 36, 235-250.
[Barcia 1991] Barcia, R.; Villamarin, J.A.; Vazquez-Illanes, M.D.; Ibarguren, I.; Ramos-Martinez, J.I. Fructose-1,6-bisphosphatase in mantle of the sea mussel Mytilus galloprovincial is Lmk - I. Purification and ion requirements (1991), Comp. Biochem. Physiol. B, 100, 635-639.
[Koekemoer 1994] Koekemoer, T.C.; Stanton, L.A.; Oelofsen, W. Kinetic properties of ovine adipose tissue fructose-1,6-bisphosphatase (1994), Comp. Biochem. Physiol. B, 109, 443-450.
[Rakus 2000] Rakus, D.; Skalecki, K.; Dzugaj, A. Kinetic properties of pig (Sus scrofa domestica) and bovine (Bos taurus) D-fructose-1,6-bisphosphate 1-phosphohydrolase (F1,6BPase): liver-like isozymes in mammalian lung tissue (2000), Comp. Biochem. Physiol. B, 127, 123-134.
[Ghosh 2001] Ghosh, S.; Bagchi, S.; Lahiri Majumder, A. Chloroplast fructose-1,6-bisphosphatase from Oryza differs in salt tolerance property from the Porteresia enzyme and is protected by osmolytes (2001), Plant Sci., 160, 1171-1181.
[Jardon 2008] Jardon, R.; Gancedo, C.; Flores, C.L. The gluconeogenic enzyme fructose-1,6-bisphosphatase is dispensable for growth of the yeast Yarrowia lipolytica in gluconeogenic substrates (2008), Eukaryot. Cell, 7, 1742-1749.
[Say 2010] Say, R.F.; Fuchs, G. Fructose 1,6-bisphosphate aldolase/phosphatase may be an ancestral gluconeogenic enzyme (2010), Nature, 464, 1077-1081.
[Myung 2010] Myung, S.; Wang, Y.; Zhang, Y. Fructose-1,6-bisphosphatase from a hyper-thermophilic bacterium Thermotoga maritima: characterization, metabolite stability, and its implications (2010), Process Biochem., 45, 1882-1887.
[Soulimane 2010] Soulimane, T. Thermus thermophilus encodes an archaeal-like fructose-1,6-bisphosphatase: purification of native and recombinant protein for structural studies (2010), Protein Expr. Purif., 74, 175-180.
[Yu 1994] Yu, J.P.; Ladapo, J.; Whitman, W.B. Pathway of glycogen metabolism in Methanococcus maripaludis (1994), J. Bacteriol., 176, 325-332.
[Du 2011] Du, J.; Say, R.F.; Lü, W.; Fuchs, G.; Einsle, O. Active-site remodelling in the bifunctional fructose-1,6-bisphosphate aldolase/phosphatase (2011), Nature, 478, 534-537.
[Goswami 2018] Goswami, R.; Bondoc, J.M.G.; Wheeler, P.R.; Jafari, A.; Gonzalez, T.; Mehboob, S.; Movahedzadeh, F. Inositol monophosphatase A bifunctional enzyme in Mycobacterium smegmatis (2018), ACS Omega, 3, 13876-13881 .
[Dejtisakdi 2016] Dejtisakdi, W.; Miller, S. Overexpression of Calvin cycle enzyme fructose 1,6-bisphosphatase in Chlamydomonas reinhardtii has a detrimental effect on growth (2016), Algal Res., 14, 116-126 .
[De Porcellinis 2018] De Porcellinis, A.J.; Noergaard, H.; Brey, L.M.F.; Erstad, S.M.; Jones, P.R.; Heazlewood, J.L.; Sakuragi, Y. Overexpression of bifunctional fructose-1,6-bisphosphatase/sedoheptulose-1,7-bisphosphatase leads to enhanced photosynthesis and global reprogramming of carbon metabolism in Synechococcus sp. PCC 7002 (2018), Metab. Eng., 47, 170-183 .
[Kawai 2008] Kawai, S.; Murata, K. Structure and function of NAD kinase and NADP phosphatase key enzymes that regulate the intracellular balance of NAD(H) and NADP(H) (2008), Biosci. Biotechnol. Biochem., 72, 919-930 .
[Kanai 2019] Kanai, S.; Shimada, T.; Narita, T.; Okabayashi, K. Phosphofructokinase-1 and fructose bisphosphatase-1 in canine liver and kidney (2019), J. Vet. Med. Sci., 81, 1515-1521 .